# SLC6A2
Organism: Homo sapiens

Complexes listed under this subunit:
- SLC6A2 x2 [PDB; PDB:8y8z, PDB:8y94, PDB:8y92, PDB:8y93, PDB:8y90, PDB:8y91, PDB:8y95, PDB:8yr2]